A lipid-related gene of Arabidopsis thaliana (LIPID MAPS Proteome Database).

GO function: ATP binding (IEA); aminoacyl-tRNA ligase activity (IEA)
GO process: tRNA aminoacylation for protein translation (IEA)
Domains: aa-tRNA-synt_II; aa-tRNA-synt_II-like

Name of this entry: AT3G30805, Class II aminoacyl-tRNA and biotin synthetases superfamily protein (Arabidopsis thaliana).